One subsystem of Parageobacillus thermoglucosidasius NCIMB 11955 genome-scale model (BioModels BIOMD0000001084), a genome-scale metabolic model of Parageobacillus thermoglucosidasius: 1 reaction and 1 gene.

1. biomass
   0.000199107 Pyridoxal phosphate + 0.000199107 Cobamide coenzyme + 152.28 H2O + 0.000267857 Menaquinol + 0.104792 D-Fructose + 0.00572411 GDP-mannose + 0.00015 CoA + 0.347473 L-Leucine + 0.00535714 Putrescine + 0.0778214 L-Histidine + 0.0914576 GMP + 0.00107143 Pyrophosphate + 0.166536 L-Proline + 0.221942 L-Asparagine + 0.000199107 FAD + 0.376143 L-Valine + 0.268768 L-Threonine + 0.145116 L-Phenylalanine + 8.75375e-05 Succinyl-CoA + 0.0303599 Fe3+ + 0.000199107 Heme (hemeO_c) + 0.000199107 S-Adenosyl-L-methionine + 0.119274 AMP + 0.000357143 10-Formyltetrahydrofolate + 0.00593671 dCMP + 152.31 ATP + 0.000199107 Chorismate + 0.000199107 Riboflavin + 0.000249107 Acetyl-CoA + 0.322004 L-Glutamate + 0.00107143 Spermidine + 0.00774235 dAMP + 0.00957589 UDP-glucose + 0.00593671 dGMP + 0.00774235 dTMP + 0.272795 L-Isoleucine + 0.0144643 NAD+ + 0.000199107 Heme (pheme_c) + 0.407705 Glycine + 0.514187 L-Alanine + 0.0267393 NADH + 0.0025 Spermine + 0.317152 L-Lysine + 0.221942 L-Aspartate + 0.189496 UDP-D-galactose + 0.00267857 NADPH + 0.0914576 CMP + 0.000199107 FMN + 0.18308 L-Arginine + 0.322004 L-Glutamine + 0.181134 L-Serine + 0.00419643 NADP+ + 0.000199107 Thiamine diphosphate + 0.0831875 L-Methionine + 0.102625 L-Tryptophan + 0.103598 L-Tyrosine + 0.107866 L-Cysteine + 0.119274 UMP + 1.78571e-06 Biotin + 0.632321 Potassium + 0.0875 Magnesium + 0.0028125 Calcium + 0.0407366 UDP-L-arabinose + 0.182473 UDP-D-xylose + 6.23441e-05 Bacillithiol + 1.55893e-07 Bacillithiol Disulfide + 0.0277116 Phosphatidylglycerol + 0.02895 Phosphatidylethanolamine + 0.0295911 Cardiolipin + 0.000199107 Siroheme → 0.422282 UDP + 0.00572411 GDP + 152.28 H+ + 152.28 ADP + 152.268 Orthophosphate + 1-(5'-Phosphoribosyl)-5-formamido-4-imidazolecarboxamide  (cytosol)
   Genes: RTMO05969

Subsystem: Biomass reaction